TMAO inducing thrombus
The role of trimethylamine N-oxide in disease pathogenesis and the therapeutic potential of traditional Chinese medicine. Zizhen Qin, et al. Front Pharmacol. 2025;16(NA). PMC12328367, F6

Mechanism of TMAO inducing thrombus. TMAO participates in thrombosis by directly causing high platelet reactivity, disrupting protein connections, activating inflammatory pathways, exacerbating vascular calcification, and promoting vascular calcification in a dose-dependent manner
